Data on one enzyme class from the literature (BRENDA) (part 1 of 2)
Reaction: UDP-alpha-D-galactose + glycoprotein N-acetyl-D-galactosamine = UDP + glycoprotein D-galactosyl-(1->3)-N-acetyl-D-galactosamine
Natural substrates and products in Homo sapiens: UDP-galactose + glycophorin -> ? [Hesford 1981]; UDP-galactose + glycoprotein N-acetyl-D-galactosamine -> UDP + glycoprotein D-galactosyl-1,3-N-acetyl-D-galactosamine (enzyme is important in O-glycan biosynthesis in digestive organs) [Kudo 2002]; elevated preferences for Gly at the +1 position with moderately high preferences for Phe and Tyr in the +3 position relative to the acceptor Thr-O-GalNAc [Perrine 2009]; UDP-galactose + glycoprotein N-acetyl-D-galactosamine -> UDP + glycoprotein D-galactosyl-(1->3)-N-acetyl-D-galactosamine [Perrine 2009]; core 1 synthase specific molecular chaperone is essential for the expression of functional enzyme [Narimatsu 2011]; UDP-alpha-D-galactose + N-acetyl-alpha-D-galactosaminyl-epidermal growth factor receptor -> UDP + beta-D-galactosyl-(1->3)-N-acetyl-alpha-D-galactosaminyl-epidermal growth factor receptor [Chou 2017, Lin 2018]; UDP-alpha-D-galactose + N-acetyl-alpha-D-galactosaminyl-R -> UDP + beta-D-galactosyl-(1->3)-N-acetyl-alpha-D-galactosaminyl-R [Chou 2017, Lin 2018]
Substrates and products in Homo sapiens: no acceptor substrates: ovalbumin, beta-N-acetyl-D-glucosaminyl-benzyl [Amado 1998]; UDP-galactose + ganglioside Gg3 -> UDP + galactosyl-beta-1,3-ganglioside Gg3 (i.e. GalNAcbeta1,4-Galbeta1,4-Glcbeta1-ceramide) [Amado 1998]; UDP-galactose + ganglioside GM2 -> UDP + galactosyl-beta-1,3-ganglioside GM2 (i.e. GalNAcbeta1,4-(NeuAcalpha-2,3-)Galbeta1,4-Glcbeta1-ceramide; product: i.e. ganglioside GM1) [Amado 1998]; UDP-galactose + glycoprotein N-acetyl-D-galactosamine -> UDP + glycoprotein D-galactosyl-1,3-N-acetyl-D-galactosamine [Amado 1998, Hesford 1981, Kudo 2002]; UDP-galactose + asialo ovine submaxillary mucin -> UDP + beta-D-galactosyl-1,3-N-acetylgalactosyl-asialo ovine submaxillary mucin [Hesford 1981]; UDP-galactose + asialo-agalacto-glycophorin -> UDP + beta-D-galactosyl-1,3-N-acetylgalactosyl-asialo-agalacto-glycophorin [Hesford 1981]; UDP-galactose + N-acetylgalactosaminide mucin -> UDP + beta-D-galactosyl-1,3-N-acetylgalactosaminide mucin [Hesford 1981]; UDP-galactose + glycoprotein N-acetyl-D-galactosamine -> UDP + glycoprotein D-galactosyl-1,3-N-acetyl-D-galactosamine (threonine alpha-D-galactosamine is preferred to serine alpha-D-galactosamine) [Ju 2002b]; UDP-galactose + glycoprotein N-acetyl-D-galactosamine -> UDP + glycoprotein D-galactosyl-1,3-N-acetyl-D-galactosamine (high specificity for N-acetylgalactosaminyl residues linked to serine or threonine) [Ju 2002b]; UDP-galactose + N-acetyl-alpha-D-galactosaminyl-phenyl -> UDP + beta-D-galactosyl-1,3-N-acetyl-alpha-D-galactosaminyl-phenyl [Ju 2002b]; UDP-galactose + glycoprotein N-acetyl-D-galactosamine -> UDP + glycoprotein D-galactosyl-1,3-N-acetyl-D-galactosamine (product: i.e. core 1 structure) [Kudo 2002]; UDP-galactose + p-nitrophenyl-beta-N-acetylgalactosamide -> UDP + beta-D-galactosyl-1,3-N-acetylgalactosyl-p-nitrophenyl [Kudo 2002]; UDP-galactose + immunglobulin A1 -> ? [Li 2007]; UDP-galactose + Ac-GHA-(GalNAcalpha1-)TSLPVTG-NH2 -> UDP + Ac-GHA-(Galbeta1-3GalNAcalpha1-)TSLPVTG-NH2 (pH 7.0, 0.2 mM, 750% activity in H292-cells, 550% activity in A549 cells relative to 1-O-benzyl-N-acetyl-D-galactosamine) [Brockhausen 2009]; UDP-galactose + Ac-SCSTGHA-(GalNAcalpha1-)TSG-NH2 -> UDP + Ac-SCSTGHA-(Galbeta-1-3GalNAcalpha1-)TSG-NH2 (pH 7.0, 0.2 mM, 50% activity in H292-cells, 40% activity in A549 cells relative to 1-O-benzyl-N-acetyl-D-galactosamine) [Brockhausen 2009]; UDP-galactose + Ac-STGHA-(GalNAcalpha1-)TSLPG-NH2 -> UDP + Ac-STGHA-(Galbeta1-3GalNAcalpha1-)TSLPG-NH2 (pH 7.0, 0.2 mM, 425% activity in H292-cells, 275% activity in A549 cells relative to 1-O-benzyl-N-acetyl-D-galactosamine) [Brockhausen 2009]
Substrates and products in Homo sapiens: UDP-galactose + Ac-SVS-(GalNAcalpha1-)TGHATSG-NH2 -> UDP + Ac-SVS-(Galbeta1-3GalNAcalpha1-)TGHATSG-NH2 (pH 7.0, 0.2 mM, 300% activity in H292-cells, 450% activity in A549 cells relative to 1-O-benzyl-N-acetyl-D-galactosamine) [Brockhausen 2009]; UDP-galactose + Ac-TSSVS-(GalNAcalpha1-)TGHAG-NH2 -> UDP + Ac-TSSVS-(Galbeta1-3GalNAcalpha1-)TGHAG-NH2 (pH 7.0, 0.2 mM, 400% activity in H292-cells, 4000% activity in A549 cells relative to 1-O-benzyl-N-acetyl-D-galactosamine) [Brockhausen 2009]; UDP-galactose + benzyl 2-(acetylamino)-2-deoxy-alpha-D-galactopyranoside -> UDP + benzyl 2-(acetylamino)-2-deoxy-3-O-beta-D-galactopyranosyl-alpha-D-galactopyranoside (pH 7.0, 2 mM, 100% activity in H292-cells, 100% activity in A549 cells relative to 1-O-benzyl-N-acetyl-D-galactosamine) [Brockhausen 2009]; UDP-galactose + TTTV-(GalNAcalpha1-)TPTPTG -> UDP + TTTV-(Galbeta1-3GalNAcalpha1-)TPTPTG (pH 7.0, 0.2 mM, 50% activity in H292-cells, 90% activity in A549 cells relative to 1-O-benzyl-N-acetyl-D-galactosamine) [Brockhausen 2009]; UDP-galactose + TTTVTP-(GalNAcalpha1-)TPTG -> UDP + TTTVTP-(Galbeta1-3GalNAcalpha1-)TPTG (pH 7.0, 0.2 mM, 110% activity in H292-cells, 60% activity in A549 cells relative to 1-O-benzyl-N-acetyl-D-galactosamine) [Brockhausen 2009]; UDP-galactose + TTTVTPTP-(GalNAcalpha1-)TG -> UDP + TTTVTPTP-(Galbeta1-3GalNAcalpha1-)TG (pH 7.0, 0.2 mM, 65% activity in H292-cells, 60% activity in A549 cells relative to 1-O-benzyl-N-acetyl-D-galactosamine) [Brockhausen 2009]; UDP-galactose + GalNAcalpha-Ser-Cy5 -> UDP + ? [Narimatsu 2011]
Metals and ions in Homo sapiens: Mn2+ [Hesford 1981]; CaCl2 (0.1 mM are included in assay medium) [Perrine 2009]; MnCl2 (20 mM are included in assay medium) [Perrine 2009]
Activators (+) in Homo sapiens: Cosmc (specific molecular chaperone) [Narimatsu 2008]; lactacystin (treatment with 0.01 mM lactacystin results in the increased expression of C1GalT protein) [Narimatsu 2008]
Inhibitors (-) in Homo sapiens: itraconazole (mediates its suppressive effects on malignant phenotypes and EGFR activity by inhibiting C1GALT1 in HNSCC cells. C1GALT1 inhibitor itraconazole can also suppress tumor growth) [Chou 2017]; homology modeling and docking simulation with potential C1GALT1 inhibitors [Chou 2017]; itraconazole (itraconazole is a C1GALT1 inhibitor that directly binds C1GALT1 and promotes its proteasomal degradation, leading to significant blockade of C1GALT1-mediated effects in HNSCC cells in vitro and in vivo) [Lin 2018]
Specific activity in Homo sapiens: 0.0000028 µmol/min/mg (recombinant in Sf9 cells) [Amado 1998]; T-synthase may utilize charge-charge interactions to modulate its activity, rejecting basic peptides over neutral and acidic peptide acceptors, T-synthase recognizes specific features of the peptide portion of the substrate, including overall charge and the presence of Gly, Phe, Tyr, and perhaps Pro at specific positions, up to four residues from the site of glycosylation, and indeed may use these features to modulate sites of Core 1 glycosylation [Perrine 2009]; inactive HPC4-tagged soluble T-synthase regained activity within 5 min after the addition of chaprone 6His-sCosmc, at 37°C [Aryal 2010]
Function in Homo sapiens: physiological function (mucin-type protein O-glycosylation) [Perrine 2009]; malfunction (mutations in the chaperone Cosmc, which is encoded by the X-chromosome gene (Xq24) in humans, leads to loss of T-synthase activity and expression of the abnormal Tn (GalNAc1-Ser/Thr) and Sialyl Tn (NeuAc2-3GalNAc1-Ser/Thr) antigens, which are also known as tumor-associated carbohydrate antigens, Tn syndrome is a rare autoimmune disease in which subpopulations of blood cells in all lineages carry an incompletely glycosylated membrane) [Aryal 2010]; physiological function (T-synthase is the key beta3-galactosyltransferase essential for biosynthesis of core 1 O-glycans (Gal beta1-3GalNAc alpha1-Ser/Thr) in animal cell glycoproteins) [Aryal 2010]; malfunction (abrogation of the enzyme promotes membrane protein internalization. Disruption of core 1 O-glycosyltransferase activity induces endocytosis and faster accumulation of cell surface proteins in cytoplasmic vesicles and induces clathrin-mediated endocytosis. Enzyme-deficient human corneal keratinocytes display plasma membrane invaginations on the apical surface) [Guzman-Aranguez 2012]; physiological function (core 1 O-glycosylation is required to maintain transcellular barrier function. Core 1 O-glycans contribute to maintenance of apical barrier function on exposed mucosal surfaces by preventing clathrin-mediated endocytosis) [Guzman-Aranguez 2012]; malfunction (C1GALT1 overexpression enhances HNSCC cell viability, migration, and invasion, which can be reversed by erlotinib. Silencing of C1GALT1 suppresses the malignant behavior both in vitro and in vivo. C1GALT1 knockdown decreases the EGFR signaling in SAS, OEC-M1, and FaDu cells. Decreased C1GALT1 causes accumulation of Tn antigens) [Chou 2017]; physiological function (core 1 beta1,3-galactosyltransferase (C1GALT1) controls the crucial step of GalNAc-type O-glycosylation and is overexpressed in various human malignancies with a role in head and neck squamous cell carcinoma (HNSCC). Enzyme C1GALT1 seems to promote in vitro disease progression in ovarian cancer. C1GALT1 modifies O-glycans on epidermal growth factor receptor (EGFR). C1GALT1 regulates phosphorylation, EGF-binding affinity, and O-glycosylation of EGFR to enhance malignant phenotypes in HNSCC cells. C1GALT1 regulates EGF-binding affinity of EGFR in HNSCC cells. C1GALT1 transfers galactose to Tn antigen to form T antigen. C1GALT1 is overexpressed in head and neck squamous cell carcinoma (HNSCC) tumors and high C1GALT1 expression predicts poor prognosis) [Chou 2017]
Function in Homo sapiens: malfunction (core 1 beta1,3-galactosyltransferase (C1GALT1) expression is upregulated in HNSCC tumors and is associated with adverse clinicopathologic features. Moreover, high C1GALT1 expression predicts poor disease-free and overall survivals. C1GALT1 overexpression enhances HNSCC cell viability, migration, and invasion, which can be reversed by erlotinib. Silencing of C1GALT1 suppresses the malignant behavior both in vitro and in vivo. Blocking O-glycan elongation on epidermal growth factor receptor (EGFR) by C1GALT1 knockdown decreases EGF-EGFR binding affinity and inhibits EGFR signaling, thereby suppressing malignant phenotypes. C1GALT1 knockout also decreases the EGFR signaling in SAS cells as shown in two independent clones. C1GALT1 overexpression in SAS cells increases EGF-induced phosphorylation of EGFR at Y1068. By contrast, C1GALT1 knockdown decreases the EGFR signaling in OEC-M1 and FaDu cells. Decreased C1GALT1 causes accumulation of Tn antigens, which is detected by vicia villosa agglutinin (VVA) lectin) [Lin 2018]; C1GALT1 is overexpressed in various human malignancies [Lin 2018]; physiological function (core 1 beta1,3-galactosyltransferase (C1GALT1) controls the crucial step of GalNAc-type O-glycosylation. C1GALT1 regulates phosphorylation, EGF-binding affinity, and O-glycosylation of EGFR to enhance malignant phenotypes in HNSCC cells. Itraconazole blocks C1GALT1-mediated malignant phenotypes and EGFR activity, overview. C1GALT1 transfers galactose to Tn antigen to form T antigen) [Lin 2018]
Expression in Homo sapiens: real-time RT-PCR analysis shows that C1GALT1 messenger RNA expression is not significantly affected, implying that the effect of itraconazole on C1GALT1 protein levels might be through posttranslational modifications. Itraconazole increases ubiquitinated C1GALT1. C1GALT1 degradation induced by itraconazole is primarily through the proteasomal degradation pathway [Chou 2017]
Localisation in Homo sapiens: membrane [Hesford 1981]; type II transmembrane protein [Ju 2002b, Kudo 2002]; microsome [Kudo 2002]; Golgi apparatus [Narimatsu 2008]
Source tissue in Homo sapiens: brain (low content) [Amado 1998]; heart [Amado 1998]; kidney (low content) [Amado 1998]; liver [Amado 1998]; lung [Amado 1998, Ju 2002b]; pancreas [Amado 1998]; placenta [Amado 1998]; skeletal muscle [Amado 1998, Ju 2002b]; erythrocyte [Hesford 1981]; brain [Ju 2002b]; colon (low content) [Ju 2002b]; heart (high content) [Ju 2002b]; kidney (high content) [Ju 2002b]; leukocyte [Ju 2002b]; liver (high content) [Ju 2002b]; placenta (high content) [Ju 2002b]; small intestine (low content) [Ju 2002b, Kudo 2002]; spleen (low content) [Ju 2002b]; thymus (low content) [Ju 2002b]; kidney [Kudo 2002]; no endogenous activity in Jurkat and LSC, a colorectal cell line, cells [Kudo 2002]; salivary gland [Kudo 2002]; spleen [Kudo 2002]; stomach [Kudo 2002]; testis [Kudo 2002]; thymus [Kudo 2002]; colonic cancer cell line (human colon cancer cell line LSB) [Narimatsu 2008]; LSC cells do not express C1GalT [Narimatsu 2008]; B-lymphocyte [Buck 2008]; blood [Buck 2008]; bone marrow [Buck 2008]; A-549 cell [Brockhausen 2009]; lung epithelial cell [Brockhausen 2009]; NCI-H292 cell [Brockhausen 2009]; cornea [Guzman-Aranguez 2012]; keratinocyte [Guzman-Aranguez 2012]; head and neck squamous cell carcinoma cell (C1GALT1 expression is upregulated in HNSCC tumors) [Chou 2017, Lin 2018]; C1GALT1 is overexpressed in various human malignancies [Lin 2018]
Post-translational modification in Homo sapiens: the effect of itraconazole on C1GALT1 protein levels might be through posttranslational modifications, analysis of mechanism by which itraconazole promotes C1GALT1 degradation [Chou 2017]; itraconazole is a C1GALT1 inhibitor that directly binds C1GALT1 and promotes its proteasomal degradation, leading to significant blockade of C1GALT1-mediated effects in HNSCC cells in vitro and in vivo [Lin 2018]
Subunits in Homo sapiens: x * 42000, SDS-PAGE [Narimatsu 2011]
Molecular weight in Homo sapiens: 48000 Da (gel filtration) [Narimatsu 2008]; 50000 Da (SDS-PAGE) [Narimatsu 2008]; 39000 Da (HPC4-tagged soluble T-synthase, determined by SDS-PAGE) [Aryal 2010]; 42000 Da (x * 42000, SDS-PAGE) [Narimatsu 2011]
pH optimum in Homo sapiens: 7 (assay at) [Brockhausen 2009]; 7.2 (assay at) [Perrine 2009]
pH range in Homo sapiens: 6.5-7.4 (assays at) [Kudo 2002]
Temperature optimum in Homo sapiens: 37 °C (assay at) [Hesford 1981, Kudo 2002, Perrine 2009]
Cloning in Homo sapiens: functional expression in Spodoptera frugiperda Sf9cells via baculovirus infection [Amado 1998]; DNA and amino acid sequence determination and analysis, transient functional expression in human 293T cells as wild-type and soluble, i.e. secreted into the medium, epitope-tagged protein, stable functional expression of the soluble epitope-tagged enzyme in CHO-K1 and Lec1-CHO cells [Ju 2002b]; DNA sequence determination, functional expression in human LSC cells [Kudo 2002]; functional expression in human LSC cells [Kudo 2002]; expressed in HEK-293T cells [Narimatsu 2008]; soluble T-synthase is made by co-expressing N-terminal HPC4 epitope-tagged soluble T-synthase with wild-type full-length Cosmc in Hi-5 insect cells using the Baculovirus system [Aryal 2010]; expressed in wheat germ cell-free translation system [Narimatsu 2011]
Purification in Homo sapiens: partial, solubilized with 3% Triton X-100 [Hesford 1981]; partial, recombinant soluble epitope-tagged enzyme from 293T cell medium [Ju 2002b]
Renaturation in Homo sapiens: the chaperone Cosmc promotes renaturation of denatured T-synthase in vitro, HPC4-tagged soluble T-synthase is denatured in 1 ml of 6 M guanidinium hydrochloride, pH 7.2 for 90 min at room temperature, the sample is diluted 100times in reconstitution buffer (10 mM HEPES, 150 mM NaCl, 12 mM MgCl2, pH 7.8), reconstitution is initiated by the addition of 6His-sCosmc and ATP where the final concentration is 2.27 microM and 5 mM, reaction is incubated for 45 min at room temperature, 6His-sCosmc can cause up to 75% restoration of heat-denatured HPC4-tagged soluble T-synthase activity depending on how long the protein is heat-treated, and that it can restore 30% of activity to HPC4-tagged soluble T-synthase denatured by guanidinium hydrochloride treatment [Aryal 2010]
Application in Homo sapiens: medicine (polymorphisms of the C1GALT1 gene are associated with the genetic susceptibility to IgA nephropathy in Chinese population) [Li 2007]; diagnostics (C1GALT1 predicts poor prognosis and is a potential therapeutic target in head and neck cancer) [Lin 2018]; medicine (C1GALT1 predicts poor prognosis and is a potential therapeutic target in head and neck cancer) [Lin 2018]
Natural substrates and products in Drosophila melanogaster: the presence of multiple core-1 beta3GalT genes in Drosophila melanogaster suggests an increased complexity of core-1 O-glycan expression, which is possibly related to multiple developmental and physiological functions attributable to this class of glycans [Mueller 2005]; enzyme elongates O-GalNAc by adding galactose in a beta1,3 linkage [Lin 2008]; UDP-galactose + glycoprotein N-acetyl-D-galactosamine -> UDP + glycoprotein D-galactosyl-(1->3)-N-acetyl-D-galactosamine [Yoshida 2008]; UDP-alpha-D-galactose + N-acetyl-alpha-D-galactosaminyl-R -> UDP + beta-D-galactosyl-(1->3)-N-acetyl-alpha-D-galactosaminyl-R [Itoh 2018]
Substrates and products in Drosophila melanogaster: analysis of glycan structure by mass spectrometry [Itoh 2018]; UDP-alpha-D-galactose + Galbeta1-3GalNAcalpha1-4-nitrophenol -> ? [Itoh 2018]
Metals and ions in Drosophila melanogaster: MnCl2 (20 mM are included in assay medium) [Yoshida 2008]
Activators (+) in Drosophila melanogaster: Cosmc (also known as C1GALT1C1), an endoplasmic reticulum chaperone, is essential for the precise folding and activity of C1GalT1 in mammals. In contrast to mammalian orthologues, Drosophila dC1GalT1 does not require a chaperone such as Cosmc [Itoh 2018]
Specific activity in Drosophila melanogaster: C1GalTA exhibits high activity on Tn and glycopeptide substrates, although it also exhibits weaker activity on glycolipids [Lin 2008]; 0.000168 µmol/min/mg (the extracts of EY13370 third instar larvae have a galactosyltransferase activity of 44% of that of wild-type using para-nitrophenyl-N-acetyl-alpha-galactosaminide as the acceptor) [Yoshida 2008]
Function in Drosophila melanogaster: malfunction (C1GalTA null mutant is lethal, mutant animals exhibit a striking morphogenetic defect in which the ventral nerve cord is greatly elongated and the brain hemispheres are misshapen) [Lin 2008]; physiological function (C1GalTA is required for nervous system morphogenesis, C1GalTA is required for laminin O-glycosylation) [Lin 2008]; malfunction (mutant embryos show the loss of T antigens on the CNS and on a subset of hemocytes, 2 mutant lines, EY13370 and KG02976, have a P-element insertion in the CG9520 gene region, although the P-elements are located in the first intron of the gene in both lines, KG02976 homozygotes develop normally whereas some EY13370 homozygotes die during development and escaper homozygous EY13370 adult flies have abnormal legs, the levels of the enzyme transcripts in mutant third instar larvae homozygous for KG02976 or EY13370 are reduced to 60% and 15% of that of wild-type third instar larvae, terminal galactose of T antigen is defective in mutant embryos) [Yoshida 2008]; physiological function (enzyme is responsible for the synthesis and function of T antigen (mucin-type O-glycan) in vivo) [Yoshida 2008]; malfunction (dC1GalT1 loss in larvae leads to various defects, including a decreased number of circulating hemocytes, hyperdifferentiation of hematopoietic stem cells in lymph glands, malformation of the central nervous system, mislocalization of neuromuscular junction (NMJ) boutons, and ultrastructural abnormalities in NMJs and muscle cells. Mutant larvae show lower expression of glucuronylated T antigen on the muscles and at NMJs. Mislocalization of neuromuscular junction (NMJ) boutons and a partial loss of the basement membrane components collagen IV (Col IV) and nidogen (Ndg) at the muscle 6/7 boundary are observed. Those two phenotypes are correlated and identical to previously described phenotypes in dC1GalT1 mutant larvae) [Itoh 2018]; metabolism (dGlcAT-P (EC 2.4.1.135) genetically interactes with dC1GalT1, and glucuronylated T antigen, rather than unmodified T antigen, contributes to precise localization of NMJ boutons and normal formation of basement membranes on muscles 6/7) [Itoh 2018]; physiological function (the major components of basement membrane are proteins modified by glycans. T antigen (Galbeta1-3GalNAcalpha1-Ser/Thr) is an evolutionary-conserved mucin-type core 1 glycan structure in animals synthesized by core 1 beta1,3-galactosyltrasferase 1 (C1GalT1). T antigen produced by Drosophila C1GalT1 (dC1GalT1) is expressed in various tissues. T antigen formation occurs mainly due to the activity of Drosophila C1GalT1 orthologue) [Itoh 2018]
Localisation in Drosophila melanogaster: basement membrane (a specialized extracellular matrix that underlies the epithelium and surrounds other tissues, including muscles, fat, and nerve fibers) [Itoh 2018]; neuromuscular junction (NMJ) [Itoh 2018]
Source tissue in Drosophila melanogaster: amnioserosa (in embryo) [Lin 2008]; central nervous system (in embryo) [Lin 2008]; embryo [Lin 2008, Yoshida 2008]; gut (in larvae) [Lin 2008]; imago (in larvae) [Lin 2008]; larva [Lin 2008, Itoh 2018]; nervous system (in larvae) [Lin 2008]; salivary gland [Lin 2008]; central nervous system (during embryogenesis, in late embryos at stage 16) [Yoshida 2008]; ML-DmBG3-c2 cell [Yoshida 2008]; S2 cell [Yoshida 2008]; central nervous system [Itoh 2018]; hemocyte [Itoh 2018]; lymph node [Itoh 2018]; T antigen produced by Drosophila C1GalT1 (dC1GalT1) is expressed in various tissues [Itoh 2018]; muscle fibre [Itoh 2018]
Variants in Drosophila melanogaster: generation of dC1GalT12.1/+:dGlcAT-PSK6/+ double heterozygous mutants, phenotypes, overview [Itoh 2018]
pH optimum in Drosophila melanogaster: 6.8 (assay at) [Yoshida 2008]; 6.5 (assay at) [Itoh 2018]
Temperature optimum in Drosophila melanogaster: 25 °C (assay at) [Yoshida 2008, Itoh 2018]
Cloning in Drosophila melanogaster: expression as FLAG-tagged proteins in Sf9 insect cells [Mueller 2005]; cloning of the C-terminal catalytic domain (amino acids 44-388) of C2GalTA into the vector pMT(1B) and transfected into S2 cells [Lin 2008]; genetic interaction between dGlcAT-P and dC1GalT1 [Itoh 2018]
Natural substrates and products in Sus scrofa: UDP-galactose + N-acetylgalactosaminide mucin -> UDP + beta-D-galactosyl-1,3-N-acetylgalactosaminide mucin (participates in synthesis of the core portion of O-serine- and O-threonine-linked oligosaccharides in respiratory acidic mucins) [Mendicino 1982]; UDP-galactose + glycoprotein N-acetyl-D-galactosamine -> UDP + glycoprotein D-galactosyl-1,3-N-acetyl-D-galactosamine (involved in O-glycan biosynthesis) [Brockhausen 1990]; UDP-galactose + glycoprotein N-acetyl-D-galactosamine -> UDP + glycoprotein D-galactosyl-1,3-N-acetyl-D-galactosamine (the enzyme can O-glycosylate the mucin-like domains of glycoproteins in a site-specific manner dependent on the sort of glycosylation/presence of glycan C-terminal from site of action, a position specific glycosylation pattern results, regulation, overview) [Gerken 2004]; UDP-galactose + salivary gland mucin 81 N-acetyl-D-galactosamine -> UDP + salivary gland mucin 81 D-galactosyl-1,3-N-acetyl-D-galactosamine (glycosylation pattern of the mucin, overview) [Gerken 2004]
Substrates and products in Sus scrofa: poor substrates are low-molecular weight acceptors, e.g. N-acetylgalactosamine [Mendicino 1982]; no acceptor substrates: type A and type 0 blood group glycoprotein, ovomucoid, ovalbumin, and fetuin devoid of sialic acid and galactose [Mendicino 1982]; terminal alpha-2,6-linked sialic acid residues inhibit the enzyme [Mendicino 1982]; UDP-galactose + asialo-mucin of Cowper's gland -> UDP + beta-D-galactosyl-1,3-N-acetylgalactosyl-asialo-mucin of Cowper's gland [Mendicino 1982]; UDP-galactose + glycoprotein N-acetyl-D-galactosamine -> UDP + glycoprotein D-galactosyl-1,3-N-acetyl-D-galactosamine (high specificity for N-acetylgalactosaminyl residues linked to serine or threonine) [Mendicino 1982]; UDP-galactose + glycoprotein N-acetyl-D-galactosamine -> UDP + glycoprotein D-galactosyl-1,3-N-acetyl-D-galactosamine (most active acceptor: macromolecular mucin glycopeptides with free N-acetylgalactosyl residues linked to polypeptide chain) [Mendicino 1982]; UDP-galactose + glycoprotein N-acetyl-D-galactosamine -> UDP + glycoprotein D-galactosyl-1,3-N-acetyl-D-galactosamine (glycopeptides with less than 5 amino acids containing terminal N-acetylgalactosaminyl residues) [Mendicino 1982]; UDP-galactose + glycoprotein N-acetyl-D-galactosamine -> UDP + glycoprotein D-galactosyl-1,3-N-acetyl-D-galactosamine (glycosyl acceptor specificity study) [Mendicino 1982, Brockhausen 1990]; UDP-galactose + N-acetyl-D-galactosamine -> UDP + beta-D-galactosyl-1,3-N-acetyl-D-galactosamine [Mendicino 1982]; UDP-galactose + N-acetylgalactosaminide mucin -> UDP + beta-D-galactosyl-1,3-N-acetylgalactosaminide mucin [Mendicino 1982]; UDP-galactose + N-acetylgalactosaminitol -> UDP + beta-D-galactosyl-(1,3)-N-acetylgalactosaminitol [Mendicino 1982]; UDP-galactose + p-nitrophenyl-beta-N-acetylgalactosamide -> UDP + beta-D-galactosyl-1,3-N-acetylgalactosyl-p-nitrophenyl [Mendicino 1982]; UDP-galactose + A-P-(N-acetyl-D-galactosaminyl)T-S-S-S -> UDP + A-P-(beta-D-galactosyl-1,3-N-acetyl-D-galactosaminyl)T-S-S-S (synthetic peptide) [Brockhausen 1990]; UDP-galactose + N-acetyl-alpha-D-galactosaminyl-benzyl -> UDP + beta-D-galactosyl-1,3-N-acetyl-alpha-D-galactosaminyl-benzyl [Brockhausen 1990]; UDP-galactose + glycoprotein N-acetyl-D-galactosamine -> UDP + glycoprotein D-galactosyl-1,3-N-acetyl-D-galactosamine [Gerken 2004]; UDP-galactose + salivary gland mucin 81 N-acetyl-D-galactosamine -> UDP + salivary gland mucin 81 D-galactosyl-1,3-N-acetyl-D-galactosamine [Gerken 2004]
Metals and ions in Sus scrofa: Mn2+ [Mendicino 1982]
Activators (+) in Sus scrofa: Triton X-100 (activation and stabilization, unstable without) [Mendicino 1982]
KM in Sus scrofa: 0.00035 mM for asialo-mucin of Cowper's gland [Mendicino 1982]; 0.02 mM for UDP-galactose [Mendicino 1982]; 0.09 mM for asialo-mucin of Cowper's gland (calculated on the basis of terminal N-galactosaminyl residues) [Mendicino 1982]; kinetic modeling, numerical simulation of in vivo Core 1 glycosylation pattern [Gerken 2004]
Specific activity in Sus scrofa: 0.0194 µmol/min/mg (Golgi membranes) [Mendicino 1982]; 0.81 µmol/min/mg (purified enzyme) [Mendicino 1982]; 0.00088 µmol/min/mg (microsomal membranes, substrate: N-acetyl-D-galactosaminyl-alpha-benzyl) [Brockhausen 1990]; 0.00134 µmol/min/mg (microsomal membranes, substrate: A-P-N-acetyl-D-galactosaminyl-T-S-S-S) [Brockhausen 1990]
Localisation in Sus scrofa: endoplasmic reticulum [Mendicino 1982]; Golgi apparatus (major part) [Mendicino 1982]; membrane (inner surface) [Mendicino 1982]; microsome [Mendicino 1982]; subcellular distribution [Mendicino 1982]; membrane [Brockhausen 1990]
Source tissue in Sus scrofa: tracheal mucosa [Mendicino 1982]; colonic mucosa [Brockhausen 1990]; stomach [Brockhausen 1990]; salivary gland [Gerken 2004]
Subunits in Sus scrofa: monomer (1 * 82000, SDS-PAGE) [Mendicino 1982]
Molecular weight in Sus scrofa: 82000 Da (1 * 82000, SDS-PAGE) [Mendicino 1982]; 90000 Da (gel filtration in the presence of Triton X-100) [Mendicino 1982]
pH optimum in Sus scrofa: 6.9 [Mendicino 1982]
pH range in Sus scrofa: 5.5-7.9 [Mendicino 1982]
Temperature optimum in Sus scrofa: 37 °C (assay at) [Mendicino 1982, Brockhausen 1990]
Stability in Sus scrofa: stabilization by Triton X-100 or Nonidet P-40 required, unstable without [Mendicino 1982]
Storage in Sus scrofa: 3°C, 0.1% Triton X-100 and 0.1 mg/ml albumin, at least 3 months [Mendicino 1982]
Purification in Sus scrofa: affinity chromatography on Sepharose 4B containing covalently bound mucin substrate [Mendicino 1982]

Enzyme: EC 2.4.1.122: glycoprotein-N-acetylgalactosamine 3-beta-galactosyltransferase.
Class: Transferases > Glycosyltransferases > Hexosyltransferases
Synonyms: 3betaGal-T4, beta-galactosyltransferase, C1beta3GalT, C1GalT, C1GALT1, C1GalTA, Ce-T-synthase, core 1 beta1,3-galactosyltransferase, core 1 beta3-Gal-T, core 1 beta3-Gal-transferase, core 1 galactosyltransferase A, core 1 GalT, core 1 synthase, core 1 transferase, core 1 UDP-alpha-galactose (UDP-Gal):GalNAca1-Ser/Thr beta1,3-galactosyltransferase, core-1 beta3GalT, dC1beta3GalT1, galactosyltransferase, galactosyltransferase, uridine diphosphogalactose-mucin beta-(1-3)-, mucin-type core-1 beta1-3 galactosyltransferase, O-glycan core 1 UDPgalactose:N-acetyl-alpha-galactosaminyl-R beta3-galactosyltransferase, T-synthase, UDP-Gal:GalNAc-alpha-Ser/Thr beta3-galactosyltransferase, UDP-Gal:glycoprotein-alpha-GalNAc beta3 galactosyltransferase, UDP-Gal:N-acetylgalactosaminide mucin:beta1,3-galactosyltransferase, UDP-galactose:glycoprotein-alpha-GalNAc beta3-galactosyltransferase, uridine diphosphogalactose-mucin beta-(1-3)-galactosyltransferase
KEGG pathways: Glycosphingolipid biosynthesis - ganglio series; Mucin type O-glycan biosynthesis; Other types of O-glycan biosynthesis
MetaCyc pathways: Escherichia coli serotype O:127 O antigen biosynthesis; Escherichia coli serotype O:86 O antigen biosynthesis; Salmonella enterica serotype O:13 O antigen biosynthesis; ganglio-series glycosphingolipids biosynthesis; mucin core 1 and core 2 O-glycosylation
BRENDA pathways: O-antigen biosynthesis
Protein in Homo sapiens: B3GALNT1 (O75752) (EST clone, contains full length sequence) [Amado 1998]; studied in [Hesford 1981, Narimatsu 2008, Li 2007, Buck 2008, Perrine 2009, Aryal 2010, Narimatsu 2011, Guzman-Aranguez 2012]; C1GALT1 (Q9NS00) [Ju 2002b, Brockhausen 2009, Chou 2017, Lin 2018]; C1GALT1C1 (Q96EU7), C1GALT1 (Q9NS00) (C1GALT1C1 (Q96EU7): form 2; C1GALT1 (Q9NS00): form 1) [Kudo 2002]
Names used in Homo sapiens: 3betaGal-T4 [Amado 1998]; C1GalT [Narimatsu 2008, Brockhausen 2009, Narimatsu 2011]; core 1 synthase [Narimatsu 2008]; C1GALT1 [Li 2007, Guzman-Aranguez 2012, Chou 2017, Lin 2018]; core 1 beta3-Gal-T [Li 2007]; beta-galactosyltransferase [Buck 2008]; core 1 beta3-Gal-transferase [Brockhausen 2009]; T-synthase [Perrine 2009, Aryal 2010, Guzman-Aranguez 2012]; UDP-Gal:glycoprotein-alpha-GalNAc beta3 galactosyltransferase [Perrine 2009]; core 1 beta1,3-galactosyltransferase [Narimatsu 2011, Guzman-Aranguez 2012, Chou 2017, Lin 2018]
Protein in Drosophila melanogaster: studied in [Mueller 2005]; CG8708 (Q7JRF9), C1GalTA (Q7K237), CG8708 (Q7K509) (CG8708 (Q7JRF9): isoform A; CG8708 (Q7K509): isoform B) [Lin 2008]; C1GalTA (Q7K237) [Yoshida 2008, Itoh 2018]
Names used in Drosophila melanogaster: core-1 beta3GalT [Mueller 2005]; mucin-type core-1 beta1-3 galactosyltransferase [Mueller 2005]; C1GalTA [Lin 2008, Itoh 2018]; core 1 galactosyltransferase A [Lin 2008]; core 1 GalT [Lin 2008]; galactosyltransferase [Lin 2008]; C1beta3GalT [Yoshida 2008]; core 1 beta1,3-galactosyltransferase [Yoshida 2008]; dC1beta3GalT1 [Yoshida 2008]; T-synthase [Yoshida 2008, Itoh 2018]; C1GALT1 [Itoh 2018]; core 1 beta1,3-galactosyltrasferase 1 [Itoh 2018]; dC1GalT1 [Itoh 2018]; glycoprotein-N-acetylgalactosamine 3-beta-galactosyltransferase 1 (UniProt) [Itoh 2018]
Protein in Sus scrofa: studied in [Mendicino 1982, Brockhausen 1990, Gerken 2004]
Names used in Sus scrofa: UDP-Gal:N-acetylgalactosaminide mucin:beta1,3-galactosyltransferase [Mendicino 1982]; core 1 beta3-Gal-transferase [Brockhausen 1990]; O-glycan core 1 UDPgalactose:N-acetyl-alpha-galactosaminyl-R beta3-galactosyltransferase [Brockhausen 1990]; core 1 transferase [Gerken 2004]; UDP-galactose:glycoprotein-alpha-GalNAc beta3-galactosyltransferase [Gerken 2004]

References:
[Amado 1998] Amado, M.; Almeida, R.; Carneiro, F.; Levery, S.B.; Holmes, E.H.; Nomoto, M.; Hollingsworth, M.A.; Hassan, H.; Schwientek, T.; Nielsen, P.A.; Bennett, E.P.; Clausen, H. A family of human beta3-galactosyltransferases. Characterization of four members of a UDP-galactose:beta-N-acetyl-glucosamine/beta-acetyl-galactosamine beta-1,3-galactosyltransferase family (1998), J. Biol. Chem., 273, 12770-12778.
[Mendicino 1982] Mendicino, J.; Sivakami, S.; Davila, M.; Chandrasekaran, E.V. Purification and properties of UDP-Gal:N-acetylgalactosaminide mucin: beta 1,3-galactosyltransferase from swine trachea mucosa (1982), J. Biol. Chem., 257, 3987-3994.
[Hesford 1981] Hesford, F.J.; Berger, E.G.; Van den Eijnden, D.H. Identification of the product formed by human erythrocyte galactosyltransferase (1981), Biochim. Biophys. Acta, 659, 302-311.
[Brockhausen 1990] Brockhausen, I.; Möller, G.; Merz, G.; Adermann, K.; Paulsen, H. Control of mucin synthesis: the peptide portion of synthetic O-glycopeptide substrates influences the activity of O-glycan core 1 UDPgalactose:N-acetyl-alpha-galactosaminyl-R beta 3-galactosyltransferase (1990), Biochemistry, 29, 10206-10212.
[Ju 2002b] Ju, T.; Brewer, K.; D'Souza, A.; Cummings, R.D.; Canfield, W.M. Cloning and expression of human core 1 beta1,3-galactosyltransferase (2002), J. Biol. Chem., 277, 178-186.
[Kudo 2002] Kudo, T.; Iwai, T.; Kubota, T.; Iwasaki, H.; Takayma, Y.; Hiruma, T.; Inaba, N.; Zhang, Y.; Gotoh, M.; Togayachi, A.; Narimatsu, H. Molecular cloning and characterization of a novel UDP-Gal:GalNAcalpha peptide beta1,3-galactosyltransferase (C1Gal-T2), an enzyme synthesizing a core 1 structure of O-glycan (2002), J. Biol. Chem., 277, 47724-47731.
[Gerken 2004] Gerken, T.A. Kinetic modeling confirms the biosynthesis of mucin core 1 (beta-Gal(1-3) alpha-GalNAc-O-Ser/Thr) O-glycan structures are modulated by neighboring glycosylation effects (2004), Biochemistry, 43, 4137-4142.
[Mueller 2005] Mueller, R.; Huelsmeier, A.J.; Altmann, F.; Ten Hagen, K.; Tiemeyer, M.; Hennet, T. Characterization of mucin-type core-1 beta1-3 galactosyltransferase homologous enzymes in Drosophila melanogaster (2005), FEBS J., 272, 4295-4305.
[Narimatsu 2008] Narimatsu, Y.; Ikehara, Y.; Iwasaki, H.; Nonomura, C.; Sato, T.; Nakanishi, H.; Narimatsu, H. Immunocytochemical analysis for intracellular dynamics of C1GalT associated with molecular chaperone, Cosmc (2008), Biochem. Biophys. Res. Commun., 366, 199-205.
[Li 2007] Li, G.S.; Zhang, H.; Lv, J.C.; Shen, Y.; Wang, H.Y. Variants of C1GALT1 gene are associated with the genetic susceptibility to IgA nephropathy (2007), Kidney Int., 71, 448-453.
[Buck 2008] Buck, K.S.; Smith, A.C.; Molyneux, K.; El-Barbary, H.; Feehally, J.; Barratt, J. B-cell O-galactosyltransferase activity, and expression of O-glycosylation genes in bone marrow in IgA nephropathy (2008), Kidney Int., 73, 1128-1136.
[Brockhausen 2009] Brockhausen, I.; Dowler, T.; Paulsen, H. Site directed processing: role of amino acid sequences and glycosylation of acceptor glycopeptides in the assembly of extended mucin type O-glycan core 2 (2009), Biochim. Biophys. Acta, 1790, 1244-1257.
[Lin 2008] Lin, Y.R.; Reddy, B.V.; Irvine, K.D. Requirement for a core 1 galactosyltransferase in the Drosophila nervous system (2008), Dev. Dyn., 237, 3703-3714.
[Yoshida 2008] Yoshida, H.; Fuwa, T.J.; Arima, M.; Hamamoto, H.; Sasaki, N.; Ichimiya, T.; Osawa, K.; Ueda, R.; Nishihara, S. Identification of the Drosophila core 1 beta1,3-galactosyltransferase gene that synthesizes T antigen in the embryonic central nervous system and hemocytes (2008), Glycobiology, 18, 1094-1104.
[Perrine 2009] Perrine, C.; Ju, T.; Cummings, R.D.; Gerken, T.A. Systematic determination of the peptide acceptor preferences for the human UDP-Gal:glycoprotein-alpha-GalNAc beta 3 galactosyltransferase (T-synthase) (2009), Glycobiology, 19, 321-328.
[Aryal 2010] Aryal, R.P.; Ju, T.; Cummings, R.D. The endoplasmic reticulum chaperone Cosmc directly promotes in vitro folding of T-synthase (2010), J. Biol. Chem., 285, 2456-2462.
[Narimatsu 2011] Narimatsu, Y.; Kubota, T.; Furukawa, S.; Shimojima, M.; Iwasaki, H.; Tozawa, Y.; Tachibana, K.; Narimatsu, H. Co-translational function of Cosmc, core 1 synthase specific molecular chaperone, revealed by a cell-free translation system (2011), FEBS Lett., 585, 1276-1280.
[Guzman-Aranguez 2012] Guzman-Aranguez, A.; Woodward, A.M.; Pintor, J.; Argueeso, P. Targeted disruption of core 1 beta1,3-galactosyltransferase (C1galt1) induces apical endocytic trafficking in human corneal keratinocytes (2012), PLoS ONE, 7, e36628.
[Itoh 2018] Itoh, K.; Akimoto, Y.; Kondo, S.; Ichimiya, T.; Aoki, K.; Tiemeyer, M.; Nishihara, S. Glucuronylated core 1 glycans are required for precise localization of neuromuscular junctions and normal formation of basement membranes on Drosophila muscles (2018), Dev. Biol., 436, 108-124 .
[Chou 2017] Chou, C.H.; Huang, M.J.; Liao, Y.Y.; Chen, C.H.; Huang, M.C. C1GALT1 seems to promote in vitro disease progression in ovarian cancer (2017), Int. J. Gynecol. Cancer, 27, 863-871 .
[Lin 2018] Lin, M.C.; Chien, P.H.; Wu, H.Y.; Chen, S.T.; Juan, H.F.; Lou, P.J.; Huang, M.C. C1GALT1 predicts poor prognosis and is a potential therapeutic target in head and neck cancer (2018), Oncogene, 37, 5780-5793 .